MNXR203719: reaction in the MetaNetX namespace

Reaction: N(alpha)-formyl-L-methionyl-L-phenylalanine + H2O = N(alpha)-formyl-L-methionine + L-phenylalanine
Mass and charge balanced.
Compounds:
- N(alpha)-formyl-L-methionyl-L-phenylalanine (MNXM1412592; chebi:233099), C15H19N2O4S, charge -1, SMILES CSCC[C@H](NC=O)C(=O)N[C@@H](CC1=CC=CC=C1)C(=O)[O-]
- H2O (WATER; mnx:WATER), H2O, charge 0, SMILES [H]O[H]
- N(alpha)-formyl-L-methionine (MNXM734252; chebi:57809), C6H10NO3S, charge -1, SMILES CSCC[C@H](NC=O)C(=O)[O-]
- L-phenylalanine (MNXM741664; chebi:58095), C9H11NO2, charge 0, SMILES [NH3+][C@@H](CC1=CC=CC=C1)C(=O)[O-]

The same reaction in each source database:
- Rhea 83487: N(alpha)-formyl-L-methionyl-L-phenylalanine + H2O = N(alpha)-formyl-L-methionine + L-phenylalanine
